Caption: Model of canonical IL-6 signaling versus IL-6 trans-signaling in tumor progression and metastases. In the canonical IL-6 signaling pathway, the IL-6 receptor subunit is membrane bound and forms a heterotrimer with two gp130 subunits. When IL-6 binds to the receptor, STAT3 is activated in a JAK-dependent manner that leads to increased RANKL expression. IL-6 may also activate AKT via increased JAK-dependent PI3K activity and result in cell survival and anti-apoptosis signaling. Concomitantly, increased MAPK activity downstream of JAK activation can lead to upregulated cell growth, proliferation, and mitosis. In the IL-6 trans-signaling pathway, IL-6 first binds to the truncated sIL6R. The IL-6/sIL6R complex then binds to the membrane-bound gp130 dimer to form an IL-6 trans-signaling complex. Due to the fact that the sIL-6R lacks a membrane signaling domain, there appears to be significant differences in the intracellular signaling pathways. While IL-6 trans-signaling also leads to phosphorylation and activation of STAT3, increased cell survival, proliferation, and mitosis occurs in an AKT-and MAPK-independent manner. The exact mechanisms for IL-6 trans-signaling leading to increased cell survival, proliferation, and mitosis are not yet known.Abbreviations: IL-6, interleukin 6; JAK, Janus kinase; MAPK, mitogen-activated protein kinase; PI3K, phosphatidylinositol 3-kinase; RANKL, receptor activator of nuclear factor κB ligand; sIL6R, soluble IL-6 receptor; STAT3, signal transducer and activator of transcription 3.
Paper: Clinical significance of interleukin (IL)-6 in cancer metastasis to bone: potential of anti-IL-6 therapies. Ken Tawara, et al. Cancer Manag Res. 2011;3:177-189. PMC3101113, Figure 3
Pathway figure: Canonical IL-6 signaling versus IL-6 trans-signaling in tumor progression and metastases
